A KEGG ortholog group

Functional classification
KEGG Orthology (KO) > Brite Hierarchies > Protein families: genetic information processing > Chromosome and associated proteins
Chromosome and associated proteins > Prokaryotic type > Nucleoid associated proteins > Other nucleoid associated proteins

The ortholog described above: heat shock protein HspQ
KEGG ortholog K11940
Symbol: hspQ

Genes in model organisms
Escherichia coli K-12 MG1655: hspQ

Cross-references
COG: COG3785

References
Shimuta TR et al. Novel heat shock protein HspQ stimulates the degradation of mutant DnaA protein in Escherichia coli. Genes Cells 9:1151-66 (2004) PMID:15569148
